luteolin triglucuronide degradation

Source: MetaCyc pathway diagram

Processes:
1. H2O + luteolin 7-O-[β-D-glucosyluronate-(1,2)-β-D-glucosiduronate]-4'-O-β-D-glucosiduronate => luteolin 7-O-β-D-diglucuronide + β-D-glucuronate
   catalysed by: luteolin glucuronides β-glucuronidase (needs or is activated by 2-methoxyethanol [plant-type cell wall]) (inhibited by Cu2+ [plant-type cell wall], Ag+ [plant-type cell wall], D-galactaro-1,4-lactone [plant-type cell wall])
2. luteolin 7-O-β-D-diglucuronide + H2O => luteolin 7-O-β-D-glucuronide + β-D-glucuronate
3. H2O + luteolin 7-O-β-D-glucuronide => H+ + luteolin + β-D-glucuronate
   catalysed by: luteolin glucuronides β-glucuronidase (needs or is activated by 2-methoxyethanol [plant-type cell wall]) (inhibited by Cu2+ [plant-type cell wall], D-galactaro-1,4-lactone [plant-type cell wall], Ag+ [plant-type cell wall])
4. 2 luteolin 7-O-β-D-diglucuronide + hydrogen peroxide => 2 H2O + 2 a radical of luteolin-7-O-diglucuronide
   catalysed by: luteolin diglucuronide peroxidase

Identifier: PWY-7445
